Padi4 (MGI:MGI:1338898)
GO-CAM causal activity model. Organism: Mus musculus.

Annotated activities:
- Padi4 has protein-arginine deiminase activity [PMID 10092850]